Glycerol-3-phosphate acyltransferase (plsB, b4041, UniProt P0A7A7); also called GPAT (part 1 of 3)

Organism: Escherichia coli K-12 MG1655
EC: 2.3.1.15
Location: Cell inner membrane; Peripheral membrane protein; Cytoplasmic side
General function: Involved in transferase activity, transferring acyl groups
Specific function: Catalyzes the transfer of an acyl group from acyl-ACP to glycerol-3-phosphate (G3P) to form lysophosphatidic acid (LPA). This enzyme can utilize either acyl-CoA or acyl-ACP as the fatty acyl donor

Pathways:
phospholipid biosynthesis CL(15:0cyclo/15:0cyclo/15:0cyclo/18:1(9Z)) (PW001064); phospholipid biosynthesis CL(15:0cyclo/15:0cyclo/15:0cyclo/19:0cycv8c) (PW001065); phospholipid biosynthesis CL(15:0cyclo/15:0cyclo/18:1(9Z)/15:0cyclo) (PW001082); phospholipid biosynthesis (CDP-DG(16:0/15:0)) (PW001745); phospholipid biosynthesis (CDP-DG(16:1(9Z)/15:0)) (PW001757); phospholipid biosynthesis (CDP-DG(18:0/10:0)) (PW001761); phospholipid biosynthesis (CDP-DG(18:0/12:0)) (PW001762); phospholipid biosynthesis (CDP-DG(18:0/15:0) (PW001766); phospholipid biosynthesis (CDP-DG(18:0/19:1(9Z))) (PW001776); phospholipid biosynthesis (CDP-DG(18:1(9Z)/15:0)) (PW001782); phospholipid biosynthesis (CDP-DG(18:1(9Z)/19:1(9Z))) (PW001785); phospholipid biosynthesis (CDP-DG(19:1(9Z)/14:0)) (PW001788); phospholipid biosynthesis (CDP-DG(19:1(9Z)/16:0)) (PW001790); phospholipid biosynthesis (CDP-DG(19:1(9Z)/18:0)) (PW001791); phospholipid biosynthesis (CDP-DG(19:1(9Z)/19:1(9Z))) (PW001792); phospholipid biosynthesis (CL(10:0(3-OH)/10:0/10:0(3-OH)/10:0)) (PW001899); phospholipid biosynthesis (CL(10:0(3-OH)/12:0(3-OH)/10:0(3-OH)/12:0(3-OH))) (PW001900); phospholipid biosynthesis (CL(10:0(3-OH)/12:0/10:0(3-OH)/12:0)) (PW001901); phospholipid biosynthesis (CL(10:0(3-OH)/15:0cyclo/10:0(3-OH)/15:0cyclo)) (PW001902); phospholipid biosynthesis (CL(10:0(3-OH)/16:0/10:0(3-OH)/16:0)) (PW001904); phospholipid biosynthesis (CL(10:0(3-OH)/16:1(9Z)/10:0(3-OH)/16:1(9Z))) (PW001903); phospholipid biosynthesis (CL(10:0(3-OH)/17:0cycw7c/10:0(3-OH)/17:0cycw7c)) (PW001906); phospholipid biosynthesis (CL(10:0(3-OH)/17:0cycw7c/14:0/14:0)) (PW001907); phospholipid biosynthesis (CL(10:0(3-OH)/19:0cycv8c/10:0(3-OH)/19:0cycv8c)) (PW001908); phospholipid biosynthesis (CL(10:0(3-OH)/19:iso/10:0(3-OH)/19:iso)) (PW001909); phospholipid biosynthesis (CL(10:0/10:0(3-OH)/10:0/10:0(3-OH))) (PW001910); phospholipid biosynthesis (CL(10:0/12:0(3-OH)/10:0/12:0(3-OH))) (PW001911); phospholipid biosynthesis (CL(10:0/17:0cycw7c/14:0/14:0)) (PW001912); phospholipid biosynthesis (CL(12:0(3-OH)/10:0(3-OH)/12:0(3-OH)/10:0(3-OH))) (PW001913); phospholipid biosynthesis (CL(12:0(3-OH)/10:0/12:0(3-OH)/10:0)) (PW001914); phospholipid biosynthesis (CL(12:0(3-OH)/12:0(3-OH)/12:0/12:0)) (PW001915); phospholipid biosynthesis (CL(12:0(3-OH)/12:0/12:0/12:0)) (PW001917); phospholipid biosynthesis (CL(12:0(3-OH)/14:0(3-OH)/12:0(3-OH)/14:0(3-OH))) (PW001918); phospholipid biosynthesis (CL(12:0(3-OH)/14:0/12:0(3-OH)/14:0)) (PW001919); phospholipid biosynthesis (CL(12:0(3-OH)/15:0/12:0(3-OH)/15:0)) (PW001920); phospholipid biosynthesis (CL(12:0(3-OH)/15:0cyclo/12:0(3-OH)/15:0cyclo)) (PW001921); phospholipid biosynthesis (CL(12:0(3-OH)/17:0cycw7c/12:0(3-OH)/17:0cycw7c)) (PW001922); phospholipid biosynthesis (CL(12:0(3-OH)/17:0cycw7c/12:0/12:0)) (PW001923); phospholipid biosynthesis (CL(12:0(3-OH)/18:1(9Z)/12:0(3-OH)/18:1(9Z))) (PW001924); phospholipid biosynthesis (CL(12:0(3-OH)/19:0cycv8c/12:0(3-OH)/19:0cycv8c)) (PW001925); phospholipid biosynthesis (CL(12:0(3-OH)/19:iso/12:0(3-OH)/19:iso)) (PW001926); phospholipid biosynthesis (CL(12:0/10:0(3-OH)/12:0/10:0(3-OH))) (PW001928); phospholipid biosynthesis (CL(12:0/12:0(3-OH)/12:0/12:0)) (PW001929); phospholipid biosynthesis (CL(12:0/12:0/12:0/12:0)) (PW001930); phospholipid biosynthesis (CL(12:0/14:0(3-OH)/12:0/14:0(3-OH))) (PW001931); phospholipid biosynthesis (CL(12:0/17:0cycw7c/12:0/12:0)) (PW001932); phospholipid biosynthesis (CL(12:0/19:iso/12:0/19:iso)) (PW001933); phospholipid biosynthesis (CL(14:0(3-OH)/12:0(3-OH)/14:0(3-OH)/12:0(3-OH))) (PW001934); phospholipid biosynthesis (CL(14:0(3-OH)/12:0/14:0(3-OH)/12:0)) (PW001935); phospholipid biosynthesis (CL(14:0(3-OH)/14:0(3-OH)/14:0/14:0)) (PW001936); phospholipid biosynthesis (CL(14:0(3-OH)/14:0/14:0/14:0)) (PW001937); phospholipid biosynthesis (CL(14:0(3-OH)/16:0/16:0/16:0)) (PW001938); phospholipid biosynthesis (CL(14:0(3-OH)/16:1(9Z)/14:0(3-OH)/16:1(9Z))) (PW001939); phospholipid biosynthesis (CL(14:0(3-OH)/16:1(9Z)/14:0/14:0)) (PW001940); phospholipid biosynthesis (CL(14:0(3-OH)/17:0cycw7c/14:0(3-OH)/17:0cycw7c)) (PW001941); phospholipid biosynthesis (CL(14:0(3-OH)/17:0cycw7c/14:0/14:0)) (PW001942); phospholipid biosynthesis (CL(14:0/12:0(3-OH)/14:0/12:0(3-OH))) (PW001943); phospholipid biosynthesis (CL(14:0/14:0(3-OH)/14:0/14:0)) (PW001944); phospholipid biosynthesis (CL(14:0/15:0cyclo/17:0cycw7c/14:0) (PW001030); phospholipid biosynthesis (CL(15:0/10:0(3-OH)/15:0/10:0(3-OH))) (PW001945); phospholipid biosynthesis (CL(15:0/12:0(3-OH)/15:0/12:0(3-OH))) (PW001946); phospholipid biosynthesis (CL(15:0/14:0(3-OH)/14:0/14:0)) (PW001947); phospholipid biosynthesis (CL(15:0cyclo/10:0(3-OH)/15:0cyclo/10:0(3-OH))) (PW001948); phospholipid biosynthesis (CL(15:0cyclo/15:0cyclo/15:0cyclo/15:0cyclo)) (PW002015); phospholipid biosynthesis (CL(15:0cyclo/15:0cyclo/18:1(9Z)/16:0)) (PW001713); phospholipid biosynthesis (CL(15:0cyclo/15:0cyclo/18:1(9Z)/16:0)) 1442599180 (PW002016); phospholipid biosynthesis (CL(15:0cyclo/15:0cyclo/19:0cycv8c/19:0cycv8c)) (PW001789); phospholipid biosynthesis (CL(15:0cyclo/16:0/19:0cycv8c/15:0cyclo)) (PW001114); phospholipid biosynthesis (CL(16:0/10:0(3-OH)/16:0/10:0(3-OH))) (PW001949); phospholipid biosynthesis (CL(16:0/12:0/12:0/12:0)) 2 (PW001952); phospholipid biosynthesis (CL(16:0/14:0(3-OH)/16:0/14:0(3-OH))) (PW001951); phospholipid biosynthesis (CL(16:0/16:0/16:0/16:0)) (PW002010); phospholipid biosynthesis (CL(16:1(9Z)/10:0/14:0/14:0)) (PW001954); phospholipid biosynthesis (CL(16:1(9Z)/12:0/12:0/12:0)) (PW001955); phospholipid biosynthesis (CL(16:1(9Z)/14:0(3-OH)/14:0/14:0)) (PW001957); phospholipid biosynthesis (CL(16:1(9Z)/14:0(3-OH)/16:1(9Z)/14:0(3-OH))) (PW001958); phospholipid biosynthesis (CL(16:1(9Z)/17:0cycw7c/14:0/17:0cycw7c)) (PW001959); phospholipid biosynthesis (CL(16:1(9Z)/18:1(9Z)/16:1(9Z)/14:0)) (PW001759); phospholipid biosynthesis (CL(16:1(9Z)/19:0/14:0/14:0)) (PW001960); phospholipid biosynthesis (CL(16:1(9Z)/19:0/16:0/16:0)) (PW001961); phospholipid biosynthesis (CL(16:1(9Z)/19:0/16:1(9Z)/19:0)) (PW001962); phospholipid biosynthesis (CL(16:1(9Z)/19:0cycv8c/16:1(9Z)/19:0cycv8c)) (PW002017); phospholipid biosynthesis (CL(17:0/16:1(9Z)/14:0/14:0)) (PW001963); phospholipid biosynthesis (CL(17:0/16:1(9Z)/16:0/16:0)) (PW001964); phospholipid biosynthesis (CL(17:0cycw7c/10:0(3-OH)/10:0/10:0)) (PW001965); phospholipid biosynthesis (CL(17:0cycw7c/10:0(3-OH)/14:0/14:0)) (PW001966); phospholipid biosynthesis (CL(17:0cycw7c/10:0(3-OH)/17:0cycw7c/10:0(3-OH))) (PW001967); phospholipid biosynthesis (CL(17:0cycw7c/10:0/14:0/14:0)) (PW001968); phospholipid biosynthesis (CL(17:0cycw7c/12:0(3-OH)/12:0/12:0)) (PW001969); phospholipid biosynthesis (CL(17:0cycw7c/12:0(3-OH)/17:0cycw7c/12:0(3-OH))) (PW001970); phospholipid biosynthesis (CL(17:0cycw7c/12:0/12:0/12:0)) (PW001972); phospholipid biosynthesis (CL(17:0cycw7c/16:1(9Z)/14:0/17:0cycw7c)) (PW001692); phospholipid biosynthesis (CL(17:0cycw7c/16:1(9Z)/16:1(9Z)/14:0)) (PW001694); phospholipid biosynthesis (CL(17:0cycw7c/16:1(9Z)/17:0cycw7c/14:0)) (PW001695); phospholipid biosynthesis (CL(17:0cycw7c/16:1(9Z)/17:0cycw7c/16:1(9Z))) (PW001696); phospholipid biosynthesis (CL(17:0cycw7c/16:1(9Z)/17:0cycw7c/17:0cycw7c)) (PW001697); phospholipid biosynthesis (CL(17:0cycw7c/16:1(9Z)/17:0cycw7c/18:1(9Z))) (PW001698); phospholipid biosynthesis (CL(17:0cycw7c/16:1(9Z)/17:0cycw7c/19:0cycv8c)) (PW001699); phospholipid biosynthesis (CL(17:0cycw7c/16:1(9Z)/18:1(9Z)/17:0cycw7c)) (PW001700); phospholipid biosynthesis (CL(17:0cycw7c/16:1(9Z)/19:0cycv8c/17:0cycw7c)) (PW001701); phospholipid biosynthesis (CL(17:0cycw7c/17:0cycw7c/14:0/15:0cyclo)) (PW001702); phospholipid biosynthesis (CL(17:0cycw7c/17:0cycw7c/14:0/16:0)) (PW001703); phospholipid biosynthesis (CL(17:0cycw7c/17:0cycw7c/14:0/16:1(9Z))) (PW001704); phospholipid biosynthesis (CL(17:0cycw7c/17:0cycw7c/14:0/17:0cycw7c)) (PW001705); phospholipid biosynthesis (CL(17:0cycw7c/17:0cycw7c/14:0/18:1(9Z))) (PW001706); phospholipid biosynthesis (CL(17:0cycw7c/17:0cycw7c/14:0/19:0cycv8c)) (PW001707); phospholipid biosynthesis (CL(17:0cycw7c/17:0cycw7c/17:0cycw7c/14:0)) (PW001708); phospholipid biosynthesis (CL(17:0cycw7c/17:0cycw7c/17:0cycw7c/17:0cycw7c)) (PW001709); phospholipid biosynthesis (CL(17:0cycw7c/18:1(9Z)/14:0/14:0)) (PW001710); phospholipid biosynthesis (CL(17:0cycw7c/18:1(9Z)/14:0/17:0cycw7c)) (PW001711); phospholipid biosynthesis (CL(17:0cycw7c/18:1(9Z)/14:0/18:1(9Z))) (PW001712); phospholipid biosynthesis (CL(17:0cycw7c/18:1(9Z)/17:0cycw7c/14:0)) (PW001464); phospholipid biosynthesis (CL(17:0cycw7c/18:1(9Z)/17:0cycw7c/17:0cycw7c)) (PW001465); phospholipid biosynthesis (CL(17:0cycw7c/18:1(9Z)/17:0cycw7c/18:1(9Z))) (PW001466); phospholipid biosynthesis (CL(17:0cycw7c/18:1(9Z)/17:0cycw7c/19:0cycv8c)) (PW001467); phospholipid biosynthesis (CL(17:0cycw7c/18:1(9Z)/18:1(9Z)/14:0)) (PW001473); phospholipid biosynthesis (CL(17:0cycw7c/18:1(9Z)/19:0cycv8c/17:0cycw7c)) (PW001474); phospholipid biosynthesis (CL(17:0cycw7c/19:0cycv8c/14:0/14:0)) (PW001475); phospholipid biosynthesis (CL(17:0cycw7c/19:0cycv8c/14:0/17:0cycw7c)) (PW001476); phospholipid biosynthesis (CL(17:0cycw7c/19:0cycv8c/14:0/19:0cycv8c)) (PW001482); phospholipid biosynthesis (CL(17:0cycw7c/19:0cycv8c/17:0cycw7c/14:0)) (PW001483); phospholipid biosynthesis (CL(17:0cycw7c/19:0cycv8c/17:0cycw7c/19:0cycv8c)) (PW001484); phospholipid biosynthesis (CL(17:0cycw7c/19:0cycv8c/19:0cycv8c/14:0)) (PW001485); phospholipid biosynthesis (CL(17:0cycw7c/19:iso/17:0cycw7c/19:iso)) (PW001973); phospholipid biosynthesis (CL(18:0/10:0/10:0/10:0)) (PW001974); phospholipid biosynthesis (CL(18:0/12:0/12:0/12:0)) (PW001975); phospholipid biosynthesis (CL(18:1(11Z)/10:0/10:0/10:0)) (PW001976); phospholipid biosynthesis (CL(18:1(11Z)/12:0/12:0/12:0)) (PW001977); phospholipid biosynthesis (CL(18:1(11Z)/17:0/14:0/14:0)) (PW001978); phospholipid biosynthesis (CL(18:1(11Z)/19:0/14:0/14:0)) (PW001979); phospholipid biosynthesis (CL(18:1(11Z)/19:0/18:1(11Z)/19:0)) (PW001980); phospholipid biosynthesis (CL(18:1(11Z)/19:0/19:0/19:0)) (PW001981); phospholipid biosynthesis (CL(18:1(9Z)/12:0(3-OH)/18:1(9Z)/12:0(3-OH))) (PW001982); phospholipid biosynthesis (CL(18:1(9Z)/14:0/14:0/14:0)) (PW001493); phospholipid biosynthesis (CL(18:1(9Z)/14:0/14:0/17:0cycw7c)) (PW001492); phospholipid biosynthesis (CL(18:1(9Z)/14:0/14:0/18:1(9Z))) (PW001494); phospholipid biosynthesis (CL(18:1(9Z)/14:0/14:0/19:0cycv8c)) (PW001495); phospholipid biosynthesis (CL(18:1(9Z)/14:0/17:0cycw7c/14:0)) (PW001498); phospholipid biosynthesis (CL(18:1(9Z)/14:0/17:0cycw7c/17:0cycw7c)) (PW001499); phospholipid biosynthesis (CL(18:1(9Z)/14:0/18:1(9Z)/14:0)) (PW001500); phospholipid biosynthesis (CL(18:1(9Z)/14:0/19:0cycv8c/14:0)) (PW001502); phospholipid biosynthesis (CL(18:1(9Z)/14:0/19:0cycv8c/19:0cycv8c) 2) (PW001781); phospholipid biosynthesis (CL(18:1(9Z)/14:0/19:0cycv8c/19:0cycv8c)) (PW001506); phospholipid biosynthesis (CL(18:1(9Z)/15:0cyclo/14:0/15:0cyclo) 5) (PW001717); phospholipid biosynthesis (CL(18:1(9Z)/15:0cyclo/14:0/15:0cyclo)) (PW001507); phospholipid biosynthesis (CL(18:1(9Z)/15:0cyclo/14:0/18:1(9Z))) (PW001514); phospholipid biosynthesis (CL(18:1(9Z)/15:0cyclo/15:0cyclo/14:0)) (PW001515); phospholipid biosynthesis (CL(18:1(9Z)/15:0cyclo/15:0cyclo/17:0cycw7c)) (PW001516); phospholipid biosynthesis (CL(18:1(9Z)/15:0cyclo/15:0cyclo/19:0cycv8c)) (PW001517); phospholipid biosynthesis (CL(18:1(9Z)/15:0cyclo/16:0/18:1(9Z))) (PW001518); phospholipid biosynthesis (CL(18:1(9Z)/15:0cyclo/16:1(9Z)/18:1(9Z))) (PW001519); phospholipid biosynthesis (CL(18:1(9Z)/15:0cyclo/17:0cycw7c/15:0cyclo)) (PW001527); phospholipid biosynthesis (CL(18:1(9Z)/15:0cyclo/17:0cycw7c/17:0cycw7c)) (PW001528); phospholipid biosynthesis (CL(18:1(9Z)/15:0cyclo/17:0cycw7c/18:1(9Z))) (PW001529); phospholipid biosynthesis (CL(18:1(9Z)/15:0cyclo/18:1(9Z)/14:0)) (PW001530); phospholipid biosynthesis (CL(18:1(9Z)/15:0cyclo/18:1(9Z)/15:0cyclo)) (PW001531); phospholipid biosynthesis (CL(18:1(9Z)/15:0cyclo/18:1(9Z)/16:0)) (PW001532); phospholipid biosynthesis (CL(18:1(9Z)/15:0cyclo/18:1(9Z)/16:1(9Z))) (PW001533); phospholipid biosynthesis (CL(18:1(9Z)/15:0cyclo/18:1(9Z)/17:0cycw7c)) (PW001534); phospholipid biosynthesis (CL(18:1(9Z)/15:0cyclo/18:1(9Z)/18:1(9Z))) (PW001540); phospholipid biosynthesis (CL(18:1(9Z)/15:0cyclo/18:1(9Z)/19:0cycv8c)) (PW001541); phospholipid biosynthesis (CL(18:1(9Z)/15:0cyclo/19:0cycv8c/15:0cyclo)) (PW001577); phospholipid biosynthesis (CL(18:1(9Z)/15:0cyclo/19:0cycv8c/18:1(9Z))) (PW001578); phospholipid biosynthesis (CL(18:1(9Z)/15:0cyclo/19:0cycv8c/19:0cycv8c)) (PW001579); phospholipid biosynthesis (CL(18:1(9Z)/16:0/14:0/14:0)) (PW001580); phospholipid biosynthesis (CL(18:1(9Z)/16:0/14:0/16:0)) (PW001581); phospholipid biosynthesis (CL(18:1(9Z)/16:0/14:0/18:1(9Z))) (PW001582); phospholipid biosynthesis (CL(18:1(9Z)/16:0/16:0/14:0)) (PW002011); phospholipid biosynthesis (CL(18:1(9Z)/16:0/16:0/17:0cycw7c)) (PW002012); phospholipid biosynthesis (CL(18:1(9Z)/16:0/16:0/19:0cycv8c) 2) (PW001783); phospholipid biosynthesis (CL(18:1(9Z)/16:0/16:0/19:0cycv8c)) (PW001583); phospholipid biosynthesis (CL(18:1(9Z)/16:0/16:1(9Z)/18:1(9Z))) (PW002013); phospholipid biosynthesis (CL(18:1(9Z)/16:0/17:0cycw7c/16:0)) (PW001584); phospholipid biosynthesis (CL(18:1(9Z)/16:0/17:0cycw7c/17:0cycw7c)) (PW001585); phospholipid biosynthesis (CL(18:1(9Z)/16:0/17:0cycw7c/18:1(9Z))) (PW001586); phospholipid biosynthesis (CL(18:1(9Z)/16:0/18:1(9Z)/14:0)) (PW001587); phospholipid biosynthesis (CL(18:1(9Z)/16:0/18:1(9Z)/16:0)) (PW001588); phospholipid biosynthesis (CL(18:1(9Z)/16:0/18:1(9Z)/16:1(9Z))) (PW001594); phospholipid biosynthesis (CL(18:1(9Z)/16:0/18:1(9Z)/17:0cycw7c)) (PW001595); phospholipid biosynthesis (CL(18:1(9Z)/16:0/18:1(9Z)/18:1(9Z))) (PW001596); phospholipid biosynthesis (CL(18:1(9Z)/16:0/18:1(9Z)/19:0cycv8c)) (PW001597); phospholipid biosynthesis (CL(18:1(9Z)/16:0/19:0cycv8c/16:0)) (PW001598); phospholipid biosynthesis (CL(18:1(9Z)/16:0/19:0cycv8c/18:1(9Z))) (PW001599); phospholipid biosynthesis (CL(18:1(9Z)/16:0/19:0cycv8c/19:0cycv8c)) (PW001600); phospholipid biosynthesis (CL(18:1(9Z)/16:1(9Z)/14:0/14:0)) (PW001601); phospholipid biosynthesis (CL(18:1(9Z)/16:1(9Z)/14:0/16:1(9Z))) (PW001607); phospholipid biosynthesis (CL(18:1(9Z)/16:1(9Z)/14:0/18:1(9Z))) (PW001608); phospholipid biosynthesis (CL(18:1(9Z)/16:1(9Z)/16:1(9Z)/14:0)) (PW001609); phospholipid biosynthesis (CL(18:1(9Z)/16:1(9Z)/16:1(9Z)/17:0cycw7c)) (PW001610); phospholipid biosynthesis (CL(18:1(9Z)/16:1(9Z)/16:1(9Z)/19:0cycv8c)) (PW001612); phospholipid biosynthesis (CL(18:1(9Z)/16:1(9Z)/17:0cycw7c/16:1(9Z))) (PW001613); phospholipid biosynthesis (CL(18:1(9Z)/16:1(9Z)/17:0cycw7c/17:0cycw7c)) (PW001618); phospholipid biosynthesis (CL(18:1(9Z)/16:1(9Z)/17:0cycw7c/18:1(9Z))) (PW001619); phospholipid biosynthesis (CL(18:1(9Z)/16:1(9Z)/18:1(9Z)/14:0)) (PW001620); phospholipid biosynthesis (CL(18:1(9Z)/16:1(9Z)/18:1(9Z)/16:1(9Z))) (PW001621); phospholipid biosynthesis (CL(18:1(9Z)/16:1(9Z)/18:1(9Z)/17:0cycw7c)) (PW002014); phospholipid biosynthesis (CL(18:1(9Z)/16:1(9Z)/18:1(9Z)/18:1(9Z))) (PW001622); phospholipid biosynthesis (CL(18:1(9Z)/16:1(9Z)/18:1(9Z)/19:0cycv8c)) (PW001623); phospholipid biosynthesis (CL(18:1(9Z)/16:1(9Z)/19:0cycv8c/16:1(9Z))) (PW001629); phospholipid biosynthesis (CL(18:1(9Z)/16:1(9Z)/19:0cycv8c/18:1(9Z)) 2) (PW001784); phospholipid biosynthesis (CL(18:1(9Z)/16:1(9Z)/19:0cycv8c/18:1(9Z))) (PW001630); phospholipid biosynthesis (CL(18:1(9Z)/16:1(9Z)/19:0cycv8c/19:0cycv8c)) (PW001632); phospholipid biosynthesis (CL(18:1(9Z)/17:0cycw7c/14:0/14:0)) (PW001633); phospholipid biosynthesis (CL(18:1(9Z)/17:0cycw7c/14:0/17:0cycw7c)) (PW001634); phospholipid biosynthesis (CL(18:1(9Z)/17:0cycw7c/14:0/18:1(9Z))) (PW001635); phospholipid biosynthesis (CL(18:1(9Z)/17:0cycw7c/17:0cycw7c/14:0)) (PW001638); phospholipid biosynthesis (CL(18:1(9Z)/17:0cycw7c/17:0cycw7c/17:0cycw7c)) (PW001640); phospholipid biosynthesis (CL(18:1(9Z)/17:0cycw7c/17:0cycw7c/18:1(9Z))) (PW001644); phospholipid biosynthesis (CL(18:1(9Z)/17:0cycw7c/17:0cycw7c/19:0cycv8c)) (PW001645); phospholipid biosynthesis (CL(18:1(9Z)/17:0cycw7c/18:1(9Z)/14:0)) (PW001646); phospholipid biosynthesis (CL(18:1(9Z)/17:0cycw7c/18:1(9Z)/17:0cycw7c)) (PW001647); phospholipid biosynthesis (CL(18:1(9Z)/17:0cycw7c/19:0cycv8c/17:0cycw7c)) (PW001648); phospholipid biosynthesis (CL(18:1(9Z)/18:1(9Z)/14:0/14:0)) (PW001649); phospholipid biosynthesis (CL(18:1(9Z)/18:1(9Z)/14:0/15:0cyclo)) (PW001664); phospholipid biosynthesis (CL(18:1(9Z)/18:1(9Z)/14:0/16:0)) (PW001665); phospholipid biosynthesis (CL(18:1(9Z)/18:1(9Z)/14:0/16:1(9Z))) (PW001666); phospholipid biosynthesis (CL(18:1(9Z)/18:1(9Z)/14:0/17:0cycw7c)) (PW001667); phospholipid biosynthesis (CL(18:1(9Z)/18:1(9Z)/14:0/18:1(9Z))) (PW001668); phospholipid biosynthesis (CL(18:1(9Z)/18:1(9Z)/14:0/19:0cycv8c)) (PW001669); phospholipid biosynthesis (CL(18:1(9Z)/18:1(9Z)/17:0cycw7c/14:0)) (PW001670); phospholipid biosynthesis (CL(18:1(9Z)/18:1(9Z)/17:0cycw7c/15:0cyclo)) (PW001671); phospholipid biosynthesis (CL(18:1(9Z)/18:1(9Z)/17:0cycw7c/16:0)) (PW001672); phospholipid biosynthesis (CL(18:1(9Z)/18:1(9Z)/17:0cycw7c/16:1(9Z))) (PW001673); phospholipid biosynthesis (CL(18:1(9Z)/18:1(9Z)/17:0cycw7c/17:0cycw7c)) (PW001679); phospholipid biosynthesis (CL(18:1(9Z)/18:1(9Z)/17:0cycw7c/18:1(9Z))) (PW001680); phospholipid biosynthesis (CL(18:1(9Z)/18:1(9Z)/17:0cycw7c/19:0cycv8c)) (PW001685); phospholipid biosynthesis (CL(18:1(9Z)/18:1(9Z)/18:1(9Z)/14:0)) (PW001686); phospholipid biosynthesis (CL(18:1(9Z)/18:1(9Z)/18:1(9Z)/17:0cycw7c)) (PW001687); phospholipid biosynthesis (CL(18:1(9Z)/18:1(9Z)/18:1(9Z)/19:0cycv8c)) (PW001026); phospholipid biosynthesis (CL(18:1(9Z)/18:1(9Z)/18:1(9Z)/19:0cycv8c)) 1440195714 (PW001034); phospholipid biosynthesis (CL(18:1(9Z)/18:1(9Z)/18:1(9Z)/19:0cycv8c)) 2 (PW001186); phospholipid biosynthesis (CL(18:1(9Z)/18:1(9Z)/19:0cycv8c/14:0)) (PW001688); phospholipid biosynthesis (CL(18:1(9Z)/18:1(9Z)/19:0cycv8c/15:0cyclo)) (PW001185); phospholipid biosynthesis (CL(18:1(9Z)/18:1(9Z)/19:0cycv8c/16:0)) (PW001194); phospholipid biosynthesis (CL(18:1(9Z)/18:1(9Z)/19:0cycv8c/16:0)) 1442332377 (PW001956); phospholipid biosynthesis (CL(18:1(9Z)/18:1(9Z)/19:0cycv8c/16:1(9Z)) (PW001212); phospholipid biosynthesis (CL(18:1(9Z)/18:1(9Z)/19:0cycv8c/17:0cycw7c)) (PW001210); phospholipid biosynthesis (CL(18:1(9Z)/19:0cycv8c/14:0/14:0)) (PW001211); phospholipid biosynthesis (CL(18:1(9Z)/19:0cycv8c/14:0/18:1(9Z))) (PW001233); phospholipid biosynthesis (CL(18:1(9Z)/19:0cycv8c/14:0/19:0cycv8c)) (PW001234); phospholipid biosynthesis (CL(18:1(9Z)/19:0cycv8c/17:0cycw7c/17:0cycw7c)) (PW001240); phospholipid biosynthesis (CL(18:1(9Z)/19:0cycv8c/17:0cycw7c/18:1(9Z))) (PW001241); phospholipid biosynthesis (CL(18:1(9Z)/19:0cycv8c/18:1(9Z)/14:0)) (PW001244); phospholipid biosynthesis (CL(18:1(9Z)/19:0cycv8c/18:1(9Z)/17:0cycw7c)) (PW001248); phospholipid biosynthesis (CL(18:1(9Z)/19:0cycv8c/19:0cycv8c/14:0)) (PW001249); phospholipid biosynthesis (CL(18:1/18:1/18:1/18:1)) (PW001027); phospholipid biosynthesis (CL(19:0/16:1(9Z)/14:0/14:0)) (PW001983); phospholipid biosynthesis (CL(19:0/16:1(9Z)/16:0/16:0)) (PW001984); phospholipid biosynthesis (CL(19:0/16:1(9Z)/19:0/16:1(9Z))) (PW001985); phospholipid biosynthesis (CL(19:0/18:1(11Z)/14:0/14:0)) (PW001986); phospholipid biosynthesis (CL(19:0/18:1(11Z)/19:0/18:1(11Z))) (PW001987); phospholipid biosynthesis (CL(19:0/18:1(11Z)/19:0/19:0)) (PW001988); phospholipid biosynthesis (CL(19:0cycv8c/10:0(3-OH)/10:0/10:0)) (PW001989); phospholipid biosynthesis (CL(19:0cycv8c/10:0(3-OH)/19:0cycv8c/10:0(3-OH))) (PW001991); phospholipid biosynthesis (CL(19:0cycv8c/12:0(3-OH)/12:0/12:0)) (PW001992); phospholipid biosynthesis (CL(19:0cycv8c/12:0(3-OH)/19:0cycv8c/12:0(3-OH))) (PW001993); phospholipid biosynthesis (CL(19:0cycv8c/14:0/14:0/17:0cycw7c)) (PW001251); phospholipid biosynthesis (CL(19:0cycv8c/14:0/14:0/19:0cycv8c)) (PW001253); phospholipid biosynthesis (CL(19:0cycv8c/14:0/17:0cycw7c/14:0)) (PW001262); phospholipid biosynthesis (CL(19:0cycv8c/14:0/17:0cycw7c/17:0cycw7c)) (PW001263); phospholipid biosynthesis (CL(19:0cycv8c/14:0/19:0cycv8c/14:0)) (PW001275); phospholipid biosynthesis (CL(19:0cycv8c/15:0cyclo/14:0/15:0cyclo)) (PW001276); phospholipid biosynthesis (CL(19:0cycv8c/15:0cyclo/14:0/19:0cycv8c)) (PW001291); phospholipid biosynthesis (CL(19:0cycv8c/15:0cyclo/15:0cyclo/14:0)) (PW001292); phospholipid biosynthesis (CL(19:0cycv8c/15:0cyclo/15:0cyclo/17:0cycw7c)) (PW001298); phospholipid biosynthesis (CL(19:0cycv8c/15:0cyclo/16:0/19:0cycv8c)) (PW001299); phospholipid biosynthesis (CL(19:0cycv8c/15:0cyclo/16:1(9Z)/19:0cycv8c)) (PW001300); phospholipid biosynthesis (CL(19:0cycv8c/15:0cyclo/17:0cycw7c/15:0cyclo)) (PW001301); phospholipid biosynthesis (CL(19:0cycv8c/15:0cyclo/17:0cycw7c/17:0cycw7c)) (PW001302); phospholipid biosynthesis (CL(19:0cycv8c/15:0cyclo/18:1(9Z)/19:0cycv8c)) (PW001304); phospholipid biosynthesis (CL(19:0cycv8c/15:0cyclo/19:0cycv8c/14:0)) (PW001309); phospholipid biosynthesis (CL(19:0cycv8c/15:0cyclo/19:0cycv8c/15:0cyclo)) (PW001310); phospholipid biosynthesis (CL(19:0cycv8c/15:0cyclo/19:0cycv8c/16:0)) (PW001316); phospholipid biosynthesis (CL(19:0cycv8c/15:0cyclo/19:0cycv8c/16:1(9Z))) (PW001317); phospholipid biosynthesis (CL(19:0cycv8c/15:0cyclo/19:0cycv8c/18:1(9Z))) (PW001318); phospholipid biosynthesis (CL(19:0cycv8c/15:0cyclo/19:0cycv8c/19:0cycv8c)) (PW001319); phospholipid biosynthesis (CL(19:0cycv8c/16:0/14:0/14:0)) (PW001320); phospholipid biosynthesis (CL(19:0cycv8c/16:0/14:0/16:0)) (PW001321); phospholipid biosynthesis (CL(19:0cycv8c/16:0/14:0/19:0cycv8c)) (PW001322); phospholipid biosynthesis (CL(19:0cycv8c/16:0/16:0/14:0)) (PW001323)